Reaction: (gibberellin-1),2-oxoglutarate:oxygen oxidoreductase (2beta-hydroxylating)
KEGG reaction R06338

[Equation]
Gibberellin A4 + 2-Oxoglutarate + Oxygen <=> Gibberellin A34 + Succinate + CO2

[Compounds]
  Oxygen (C00007, O2)
  CO2 (C00011, CO2)
  2-Oxoglutarate (C00026, C5H6O5)
  Succinate (C00042, C4H6O4)
  Gibberellin A4 (C11864, C19H24O5)
  Gibberellin A34 (C11868, C19H24O6)

[Substrate-product pairs]
  Gibberellin A4 / Gibberellin A34 (RC00661)

[Pathways]
  Diterpenoid biosynthesis (map00904)

[Enzymes]
  gibberellin 2beta-dioxygenase (EC 1.14.11.13)

[Orthologs]
  gibberellin 2beta-dioxygenase (GA2ox, K04125): Arabidopsis GA2OX6, GA2OX2, GA2OX4, GA2OX7, ATGA2OX1, ATGA2OX3, AT3G47190, GA2OX8, AT5G58660

[Comment]
  GA 2-oxidase(2-oxoglutarate dependent dioxygenase),GA2ox
